Hypercholesterolemia disrupts intracellular cholesterol homeostasis and Treg stability
Regulatory T Cell Metabolism in Atherosclerosis. Jeroen Baardman, et al. Metabolites. 2020 Jul;10(7):279. PMC7408402, F3

Hypercholesterolemia disrupts intracellular cholesterol homeostasis and Treg stability. IL-2 signaling induces phosphorylation of STAT5, known to induce and sustain Foxp3 expression. GGPP, a product of the mevalonate pathway, is indispensable for Treg stability and enhances STAT5 phosphorylation. Accumulation of intracellular cholesterol during hypercholesterolemia may inhibit the mevalonate pathway or reduce expression of IL-2Rα, leading to diminished Treg stability. Unstable Tregs can lose their suppressive phenotype and adapt proatherogenic features, thereby promoting atherosclerotic disease development.
